Pathway: L-isoleucine biosynthesis
Organism: Campylobacter fetus subsp. fetus (strain 82-40)

Class: Amino-acid biosynthesis

Sub-pathway: L-isoleucine from 2-oxobutanoate
Step 2 of 4: Ketol-acid reductoisomerase (NADP(+)), gene ilvC (CFF8240_1127), UniProt A0RQ02, EC 1.1.1.86
  (2R)-2,3-dihydroxy-3-methylbutanoate + NADP(+) = (2S)-2-acetolactate + NADPH + H(+) [RHEA:22068]
  (2R,3R)-2,3-dihydroxy-3-methylpentanoate + NADP(+) = (S)-2-ethyl-2-hydroxy-3-oxobutanoate + NADPH + H(+) [RHEA:13493]
  Cofactors: Mg(2+)
  Function: Involved in the biosynthesis of branched-chain amino acids (BCAA). Catalyzes an alkyl-migration followed by a ketol-acid reduction of (S)-2-acetolactate (S2AL) to yield (R)-2,3-dihydroxy-isovalerate. In the isomerase reaction, S2AL is rearranged via a Mg-dependent methyl migration to produce 3-hydroxy-3-methyl-2-ketobutyrate (HMKB). In the reductase reaction, this 2-ketoacid undergoes a metal-dependent reduction by NADPH to yield (R)-2,3-dihydroxy-isovalerate.
  Evidence for the pathway: by sequence model
Step 3 of 4: Dihydroxy-acid dehydratase, gene ilvD (CFF8240_1752), UniProt A0RRN7, EC 4.2.1.9
  (2R)-2,3-dihydroxy-3-methylbutanoate => 3-methyl-2-oxobutanoate + H2O [RHEA:24809]
  (2R,3R)-2,3-dihydroxy-3-methylpentanoate => (S)-3-methyl-2-oxopentanoate + H2O [RHEA:27694]
  Cofactors: [2Fe-2S] cluster, Mg(2+)
  Evidence for the pathway: by sequence model
